MNXR169669: reaction in the MetaNetX namespace

Reaction: (9Z)-octadecenoate (MNXM1364393) + L-serine (MNXM737787) = N-(9Z-octadecenoyl)-L-serine (MNXM163457) + H2O (WATER)
Mass and charge balanced.
Compounds:
- (9Z)-octadecenoate (MNXM1364393; chebi:30823), C18H33O2, charge -1, SMILES CCCCCCCC/C=C\CCCCCCCC(=O)[O-]
- L-serine (MNXM737787; chebi:33384), C3H7NO3, charge 0, SMILES [NH3+][C@@H](CO)C(=O)[O-]
- N-(9Z-octadecenoyl)-L-serine (MNXM163457; chebi:134031), C21H38NO4, charge -1, SMILES CCCCCCCC/C=C\CCCCCCCC(=O)N[C@@H](CO)C(=O)[O-]
- H2O (WATER; mnx:WATER), H2O, charge 0, SMILES [H]O[H]

The same reaction in each source database:
- Rhea 51352: N-(9Z-octadecenoyl)-L-serine + H2O = L-serine + (9Z)-octadecenoate
